MNXR107297: Phosphofructokinase (ppi-dependent

Reaction: beta-D-fructose 6-phosphate + diphosphate = beta-D-fructose 1,6-bisphosphate + H(+) + phosphate
Mass and charge balanced.
EC numbers: 2.7.1.90 (diphosphate--fructose-6-phosphate 1-phosphotransferase)

The same reaction in each source database:
- BiGG PFK_ppi (Phosphofructokinase (ppi-dependent): D-Fructose 1,6-bisphosphate + H+ + Phosphate = D-Fructose 6-phosphate + Diphosphate
- KEGG R00764 (diphosphate:D-fructose-6-phosphate 1-phosphotransferase): Diphosphate + D-Fructose 6-phosphate <=> Orthophosphate + D-Fructose 1,6-bisphosphate
- KEGG R02073 (diphosphate:beta-D-fructose-6-phosphate 1-phosphotransferase): Diphosphate + beta-D-Fructose 6-phosphate <=> Orthophosphate + beta-D-Fructose 1,6-bisphosphate
- MetaCyc 2.7.1.90-RXN: beta-D-fructofuranose 6-phosphate + diphosphate <=> H+ + phosphate + beta-D-fructofuranose 1,6-bisphosphate
- Rhea 13613: beta-D-fructose 6-phosphate + diphosphate = beta-D-fructose 1,6-bisphosphate + phosphate + H(+)
- SABIO-RK 32: beta-D-Fructose 6-phosphate + Diphosphate = beta-D-Fructose 1,6-bisphosphate + Phosphate
- ModelSEED rxn00551 (diphosphate:D-fructose-6-phosphate 1-phosphotransferase; Pyrophosphate:D-fructose-6-phosphate 1-phosphotransferase; R00764): PPi + D-fructose-6-phosphate = Phosphate + H+ + D-fructose-1,6-bisphosphate
- ModelSEED rxn15298 (diphosphate:beta-D-fructose-6-phosphate 1-phosphotransferase; 6-phosphofructokinase (pyrophosphate); R02073; diphosphate-fructose-6-phosphate 1-phosphotransferase; diphosphate:D-fructose-6-phosphate 1-phosphotransferase; inorganic pyrophosphate-dependent phosphofructokinase; inorganic pyrophosphate-phosphofructokinase; pyrophosphate-dependent phosphofructo-1-kinase; pyrophosphate-fructose 6-phosphate 1-phosphotransferase; pyrophosphate-fructose 6-phosphate phosphotransferase): PPi + beta-D-Fructose 6-phosphate = Phosphate + H+ + beta-D-Fructose 1,6-bisphosphate
- ModelSEED rxn32338 (Diphosphate--fructose-6-phosphate 1-phosphotransferase; rxn65_c): PPi + D-fructose-6-phosphate = Phosphate + H+ + beta-D-Fructose 1,6-bisphosphate
